MNXR113272: S-adenosyl-L-methionine:trans-resveratrol 3,5-O-dimethyltransferase

Reaction: 2 S-adenosyl-L-homocysteine + 2 H(+) + pterostilbene = 2 S-adenosyl-L-methionine + trans-resveratrol
Mass and charge balanced.
Compounds:
- S-adenosyl-L-homocysteine (MNXM1102167; chebi:57856), C14H20N6O5S, charge 0, SMILES NC1=NC=NC2=C1N=CN2[C@@H]1O[C@H](CSCC[C@H]([NH3+])C(=O)[O-])[C@@H](O)[C@H]1O
- H(+) (MNXM1; mnx:PROTON), H, charge 1, SMILES [H+]
- pterostilbene (MNXM2720; chebi:8630), C16H16O3, charge 0, SMILES COC1=CC(/C=C/C2=CC=C(O)C=C2)=CC(OC)=C1
- S-adenosyl-L-methionine (MNXM1363767; chebi:59789), C15H23N6O5S, charge 1, SMILES C[S+](CC[C@H]([NH3+])C(=O)[O-])C[C@H]1O[C@@H](N2C=NC3=C2N=CN=C3N)[C@H](O)[C@@H]1O
- trans-resveratrol (MNXM727883; chebi:45713), C14H12O3, charge 0, SMILES OC1=CC=C(/C=C/C2=CC(O)=CC(O)=C2)C=C1
EC numbers: 2.1.1.240 (trans-resveratrol di-O-methyltransferase)

The same reaction in each source database:
- KEGG R09872 (S-adenosyl-L-methionine:trans-resveratrol 3,5-O-dimethyltransferase): 2 S-Adenosyl-L-methionine + Resveratrol <=> 2 S-Adenosyl-L-homocysteine + Pterostilbene
- MetaCyc RXN-12805: 2 S-adenosyl-L-methionine + trans-resveratrol => 2 S-adenosyl-L-homocysteine + pterostilbene + 2 H+
- Rhea 32103: trans-resveratrol + 2 S-adenosyl-L-methionine = pterostilbene + 2 S-adenosyl-L-homocysteine + 2 H(+)
- ModelSEED rxn16712 (S-adenosyl-L-methionine:trans-resveratrol 3,5-O-dimethyltransferase; R09872; resveratrol di-O-methyltransferase): 2 S-Adenosyl-L-methionine + Resveratrol = 2 S-Adenosyl-homocysteine + 2 H+ + Pterostilbene
